EC 2.3.1.179, beta-ketoacyl-acyl-carrier-protein synthase II (SABIO-RK enzyme)
Other names: (Z)-hexadec-11-enoyl-[acyl-carrier protein]:malonyl-[acyl-carrier protein] C-acyltransferase (decarboxylating); KASII; KAS II; FabF; 3-oxoacyl-acyl carrier protein synthase I; beta-ketoacyl-ACP synthase II; (Z)-hexadec-11-enoyl-[acyl-carrier-protein]:malonyl-[acyl-carrier-protein] C-acyltransferase (decarboxylating)
Class: Transferases > Acyltransferases > Acyltransferases

Reactions measured:
- Malonyl-[acyl-carrier protein] + Acetyl-[acyl-carrier protein] <-> CO2 + Holo-[acyl-carrier protein] + Acetoacetyl-[acp]
- Malonyl-[acyl-carrier protein] + cis-3-Decenoyl-[acyl-carrier protein] <-> CO2 + Holo-[acyl-carrier protein] + 3-Oxo-dodecenoyl-[acyl-carrier protein]
- Malonyl-[acyl-carrier protein] + Palmitoleyl-[acyl-carrier protein] <-> CO2 + Holo-[acyl-carrier protein] + 3-Oxo-oleoyl-[acyl-carrier protein]